AICA ribonucleotide
organism not stated, Comparative Toxicogenomics Database, MeSH C031143

AICA ribonucleotide results in increased expression of:
- CAT, SOD2 (PMID 25065674)

Interactions in context:
- AICA ribonucleotide results in decreased activity of [PRKAA1 protein binds to PRKAB2 protein binds to PRKAG1 protein] (PMID 22898769)
- AICA ribonucleotide results in decreased activity of [PRKAA2 protein binds to PRKAB2 protein binds to PRKAG1 protein] (PMID 22898769)

Effects on cell and tissue processes:
- AICA ribonucleotide affects positive regulation of cAMP-dependent protein kinase activity (PMID 24498880, 25065674, 25108154)
